Curated chemical-gene interactions, Comparative Toxicogenomics Database
Organism: organism not stated

The compound results in increased expression of protein:
- BAX, BID, TP53 (PMID 16498393)

The compound results in decreased expression of protein:
- BCL2 (PMID 16498393)

Effects on cell and tissue processes:
- Imatinib Mesylate inhibits the reaction [the compound results in increased apoptotic process], in B-Lymphocytes, Tumor Cells, Cultured (PMID 16498393)
- the compound results in increased apoptotic process, in B-Lymphocytes, Tumor Cells, Cultured (PMID 16498393)

Compound: Phosphorothioate Oligonucleotides (MeSH D054735)
